# DMRT1 (doublesex and mab-3 related transcription factor 1)

Organism: Homo sapiens
Source: CollecTRI2
Regulator class: DNA-binding transcription factor
Content: signed links from curated resources and from text mining of abstracts (ExTRI2); counts in brackets are statements of an increase or a decrease

Activated targets (14):
- AMH (anti-Mullerian hormone): ExTRI2; PMID 36445491
- CYP11A1 (cytochrome P450 family 11 subfamily A member 1): ExTRI2 (2 up, 0 down); PMID 36445491, 36914062
- DAZL (deleted in azoospermia like): ExTRI2; PMID 37709822
- FASLG (Fas ligand): ExTRI2; PMID 30850007
- GDNF (glial cell derived neurotrophic factor): ExTRI2; PMID 20007774, 23473982
- NECTIN2 (nectin cell adhesion molecule 2): ExTRI2; PMID 23255335
- NEUROG3 (neurogenin 3): ExTRI2; PMID 32858178
- OPRK1 (opioid receptor kappa 1): ExTRI2; PMID 14534366
- OPRM1 (opioid receptor mu 1): ExTRI2; PMID 32365707
- RET (ret proto-oncogene): ExTRI2; PMID 20007774
- SLC9A1 (solute carrier family 9 member A1): ExTRI2; PMID 27324099
- SOHLH1 (spermatogenesis and oogenesis specific basic helix-loop-helix 1): ExTRI2, GEREDB (2 up, 0 down); PMID 20951351
- SOX9 (SRY-box transcription factor 9): ExTRI2; PMID 36445491
- SPRY1 (sprouty RTK signaling antagonist 1): ExTRI2; PMID 37070575

Repressed targets (9):
- SOX2 (SRY-box transcription factor 2): ExTRI2 (0 up, 3 down); PMID 24029916, 23473982, 20007774
- DPPA3 (developmental pluripotency associated 3): ExTRI2; PMID 18391515
- NR5A2 (nuclear receptor subfamily 5 group A member 2): ExTRI2 (0 up, 2 down); PMID 23473982, 35192609
- FOXL2 (forkhead box L2): ExTRI2 (0 up, 4 down); PMID 25683803, 21775990, 36445491
- ESRRB (estrogen related receptor beta): ExTRI2; PMID 23473982
- STRA8 (stimulated by retinoic acid 8): ExTRI2, GEREDB (4 up, 6 down); PMID 20951351, 21621532, 33574039, 28982686
- SOX3 (SRY-box transcription factor 3): ExTRI2; PMID 36445491
- KIT (KIT proto-oncogene, receptor tyrosine kinase): ExTRI2; PMID 23784828
- CYP19A1 (cytochrome P450 family 19 subfamily A member 1): ExTRI2, NTNU Curated (0 up, 2 down); PMID 20056824

Targets with no sign in the literature, given a positive sign by the database's default rules (3):
- KANK1 (KN motif and ankyrin repeat domains 1): ExTRI2; PMID 16301218
- NODAL (nodal growth differentiation factor): ExTRI2; PMID 23473982
- ZBTB16 (zinc finger and BTB domain containing 16): ExTRI2; PMID 27583450, 35568926
